Possible Homo sapiens genes, matched automatically to the figure's text: IGF1, BAD, PDK1, PTEN, RICTOR, TSC1, TSC2, GSK3B, DEPTOR, MLST8, SESN3, MTOR, RHEB, ATG13, ULK1, EIF4E

Caption: Schematic diagram of the AKT/mTOR signaling pathway. Insulin or insulin growth factor-1 (IGF-1) stimulation is shown to represent growth factor signaling. Upon activation the insulin receptor (IR) phosphorylates insulin receptor substrate (IRS), which activates phosphatidylinositol 3-kinase (PI3K), which in turns phosphorylates phosphoinositides to generate phosphatidylinositol (3,4,5)-trisphosphate (PIP3). Phosphatase and tensin homolog (PTEN) can dephosphorylate PIP3 to regulate activity of the signaling pathway. AKT is activated by binding PIP3 to it the amino terminal pleckstrin homology (PH) domain, which promotes translocation of AKT to the plasma membrane (represented by a dotted line) where the carboxyl terminal Thr308 is phosphorylated by phosphoinositide-dependent kinase-1 (PDK1), and Ser473 is phosphorylated by mTORC2. AKT regulates several cellular processes such as survival and cell proliferation through a variety of downstream proteins, including BAD (Bcl-2-antagonist of cell death), FOXO (Forkhead Box O), NFćB, and GSK-3β (glycogen synthase kinase 3-beta), among others. AKT can directly phosphorylate and inactivate a 40kDa, proline-rich protein (PRAS40), to relieve the inhibitory regulation on mTORC1 activity. AKT also can phosphorylate and inactivate the tuberous sclerosis (TSC) tumor suppressor protein complex, which acts as a GTPase-activating protein for the RAS-related small G protein (Rheb) to regulate its activity. Retention of the Rheb-GTP form activates mTOR. mTOR is complexed with other proteins including Raptor, mLST8 and Deptor in complex I (mTORC1) and Rictor, mLST8, Deptor, Sin1 and Protor in complex II (mTORC2). mTORC1 regulation is mediated through a variety of environmental signals, which are mediated by proteins such as REDD (regulated in development and DNA damage responses 1), Sestrin 3 (Sesn3), AMP-activated protein kinase (AMPK) and Rag GTPases. mTORC1 phosphorylates downstream p70S6 kinase (S6K) and the eukaryotic initiation factor 4E-binding protein (4E-BP1), which releases it from inhibiting eIF4E so that 40S ribosomal subunit can be recruited to the 5’ end of mRNAs to initiate protein translation. S6K phosphorylates ribosomal protein S6, which is also involved in regulating protein translation through the 40S ribosomal subunit. mTORC1 is also instrumental in regulating autophagy through ULK1 and ATG13 (autophagy related 13 homolog). In contrast, mTORC2 regulation is still being investigated, although it is known to be activated by growth factor signaling pathways. mTORC2 phosphorylates a different set of proteins, including serum- and glucocorticoid-inducible kinase (SGK), protein kinase C (PKC) and the guanine nucleotide exchange factor Phosphatidylinositol (3,4,5)-Triphosphate-Dependent Rac Exchanger 1 (P-Rex1) to regulate Rac mediated cytoskeleton changes. Importantly, mTORC2 phosphorylates AKT as a feedback into the pathway. Phosphorylation of S6K downstream of mTORC1 is a negative feedback to inhibit IRS signaling and Rictor phosphorylation. The growth factor mediated activation of the RAS/Raf/MEK/ERK/RSK1 pathway is another mechanism whereby there can be crosstalk regulation of the AKT/mTOR signaling pathway.
Paper: Homeostasis and the Importance for a Balance Between AKT/mTOR Activity and Intracellular Signaling. DA Altomare, et al. Curr Med Chem. 2012 Aug;19(22):3748-3762. PMC3414727, F1
Pathway figure: AKT/mTOR signaling pathway
